Reaction: H2O + Lys-Pro <-> L-Lysine + L-Proline (SABIO-RK)
MetaNetX Reaction: MNXR130376

Lactococcus lactis: Xaa-Pro dipeptidase (EC 3.4.13.9), pepQ (A8WBX8). Source: Characterization of recombinant prolidase from Lactococcus lactis- changes in substrate specificity by metal cations, and allosteric behavior of the peptidase (PMID 18070105).
  H2O + Lys-Pro => L-Lysine + L-Proline; cofactor Mn2+; recombinant; pH 6.5, 50 °C; concentration(Mn2+) 0.001 M, concentration(Lys-Pro) 0.002 M, kcat 6.197 s^-1
  H2O + Lys-Pro => L-Lysine + L-Proline; cofactor Zn2+; recombinant; pH 6.5, 50 °C; concentration(Lys-Pro) 0.002 M, concentration(Zn2+) 0.001 M, kcat 16.36 s^-1